Amrinone
Rattus norvegicus, Comparative Toxicogenomics Database, MeSH D000676

Effects on cell and tissue processes:
- Amrinone results in increased glycogen catabolic process, in Hepatocytes (PMID 14577594)
- ADA inhibits the reaction [Amrinone affects the reaction [methylxanthine results in increased lipid catabolic process]], in Adipose Tissue (PMID 2930584)
- Adenosine affects the reaction [Amrinone promotes the reaction [Norepinephrine results in increased lipid catabolic process]], in Adipose Tissue (PMID 2930584)
- Amrinone affects the reaction [methylxanthine results in increased lipid catabolic process], in Adipose Tissue (PMID 2930584)
- Amrinone promotes the reaction [Norepinephrine results in increased lipid catabolic process], in Adipose Tissue (PMID 2930584)
- Amrinone promotes the reaction [Theophylline promotes the reaction [Norepinephrine results in increased lipid catabolic process]], in Adipose Tissue (PMID 2930584)
- Amrinone promotes the reaction [Theophylline results in increased lipid catabolic process], in Adipose Tissue (PMID 2930584)
- Calcium Chloride affects the reaction [Amrinone promotes the reaction [Norepinephrine results in increased lipid catabolic process]], in Adipose Tissue (PMID 2930584)
- Calcium Chloride affects the reaction [Amrinone promotes the reaction [Theophylline results in increased lipid catabolic process]], in Adipose Tissue (PMID 2930584)
- Amrinone affects regulation of heart rate, in Heart (PMID 9184818)
- Amrinone affects the reaction [Verapamil results in decreased regulation of heart rate], in Heart (PMID 9184818)
